Pathway figure: Simplified diagram of flavonoid biosynthetic pathway
Paper: Global scale transcriptome analysis reveals differentially expressed genes involve in early somatic embryogenesis in Dimocarpus longan Lour. Yukun Chen, et al. BMC Genomics. 2020;21:4. PMC6941269, F5
Possible Homo sapiens genes, matched automatically to the figure's text: FTH1, LYST, FH, CHRDL1, MYBL2, PTPRF, DTL, PTH

Caption: Simplified diagram of flavonoid biosynthetic pathway. a Cluster analysis of expression profiles of HCT, C3H, CCoAOMT, FLS and LAR. b Simplified diagram of flavonoid biosynthetic pathway. c Cluster analysis of expression profiles of C4H, CHS, CHI, F3H, F3’H, F3’5’H, DFR, LDOX/ANS and ANR. The heatmaps was clustered by pearson method of Mev4.90 software. Heatmaps indicate the gene expression levels by Log2 [FPKM+ 1] with a rainbow color scale, each row represents a single gene, and each column represents a sample. The IDs and names of selected DEGs are indicated to the right of the histograms
